Indole-3-acetaldehyde oxime <=> Indole-3-acetaldehyde
KEGG reaction R08606

Equation:
Indole-3-acetaldehyde oxime <=> Indole-3-acetaldehyde

Compounds:
* Indole-3-acetaldehyde (C00637, C10H9NO)
* Indole-3-acetaldehyde oxime (C02937, C10H10N2O)

Substrate-product pairs:
* Indole-3-acetaldehyde / Indole-3-acetaldehyde oxime (RC00564)

Pathways:
* Tryptophan metabolism (map00380)
* Metabolic pathways (map01100)

Enzymes:
* (EC 1.7.3.-)

Comment:
* incomplete reaction
